Automatic matches of the figure's words to Homo sapiens gene names (unchecked): EGF, EGFR, PTCH1, SMO, CTNNB1, NF2, MST1, LATS1, LATS2

Caption: The regulation of the Hippo/YAP signaling pathway in non-small-cell lung cancer (NSCLC). The Hippo kinase cascade consists of neurofibromatosis 2 (NF2), mammalian sterile 20-like kinase 1/2 (MST 1/2), and large tumor suppressor homolog 1/2 (LATS1/2). In the cytoplasm, Hippo kinases phosphorylate the Yes-associated protein (YAP) at serine 127, leading to the sequestration and degradation of YAP. Tumor suppressors, including RASSF1A and p53, activate the function of Hippo kinases. Signaling pathways, including MAPK, PI3K, Wnt, TGFβ, Notch, and Hh, directly activate YAP to form a positive loop, in part, and partly activate YAP by repressing Hippo kinases. The activation of transcriptional downstream genes, including CTGF, CYR61, and other ligands of the epidermal growth factor receptor (EGFR), leads to the formation of positive autocrine loops that activate oncogenic pathways. The formation of these autocrine loops enhances YAP signaling, which promotes tumor cell proliferation, anti-apoptosis, angiogenesis, migration, invasion, and metastasis in NSCLC.
Paper: The Crosstalk between Src and Hippo/YAP Signaling Pathways in Non-Small Cell Lung Cancer (NSCLC). Ping-Chih Hsu, et al. Cancers (Basel). 2020 Jun;12(6):1361. PMC7352956, F3
Pathway figure: Regulation of the Hippo/YAP signaling pathway in non-small-cell lung cancer (NSCLC)
